zolantidine
Mus musculus, Comparative Toxicogenomics Database, MeSH C055302

Interactions in context:
- zolantidine binds to and results in decreased activity of HRH2 protein (PMID 16806305)
- [zolantidine binds to and results in decreased activity of HRH2 protein] which results in increased susceptibility to Morphine (PMID 16806305)
